an alk-2-enal (cpd37732) in ModelSEED biochemistry

formula C3H3OR, charge 0; SMILES *C=CC=O

ChEBI 13757

Formed in:
- NAD + Long-chain aldehyde <=> NADH + H+ + an alk-2-enal (rxn48855)
- NADP + Long-chain aldehyde <=> NADPH + H+ + an alk-2-enal (rxn48856)